EC 1.8.5.1: glutathione dehydrogenase (ascorbate) (BRENDA) (part 1 of 7)
Reaction: 2 glutathione +
Synonyms: At1g19570, DasA reductase, dehydroascorbate reductase, dehydroascorbic acid reductase, dehydroascorbic reductase, dehydrogenase, glutathione (ascorbate), DHA reductase, DHA-R, DHAR, DHAR1, DHAR2, DHAR3, DHAR5, GDOR, glutathione dehydroascorbate reductase, glutathione-dependent dehydroascorate reductase, glutathione:dehydroascorbic acid oxidoreductase, GSH-DHAR, GSH:DHA-oxidoreductase, GSTO1, GSTO1-1, GSTO2, GSTO2-2, OsDHAR, PbDHAR, SPD1
KEGG pathways: Ascorbate and aldarate metabolism; Glutathione metabolism
MetaCyc pathways: ascorbate glutathione cycle; ascorbate recycling (cytosolic)

Protein in Populus tomentosa: DHAR2 (J9WN12), DHAR3 (J9WNR5), DHAR1 (J9WQY6) (DHAR2 (J9WN12): isoform DHAR2, c.f. EC 2.5.1.18; DHAR3 (J9WNR5): isoform DHAR3, c.f. EC 2.5.1.18; DHAR1 (J9WQY6): isoform DHAR1, c.f. EC 2.5.1.18) [Tang 2013]; DHAR2 (J9WN12), DHAR3 (J9WNR5), DHAR1 (J9WQY6) [Ding 2020]
Reaction and mechanism in Populus tomentosa: 2 glutathione + dehydroascorbate = glutathione disulfide + ascorbate (the reaction of DHAR proceeds by a bi-uni-uni-uniping-pong enzymatic mechanism. In step 1, the DHA molecule is bound to the catalytic cysteine residue of the reduced form of DHAR (DHAR-S-) and is reduced to ascorbate. This reduction involves nucleophilic attack by the catalytic cysteine residue and the formation of cysteine sulfenic acid (sulfenylated DHAR, DHAR-SOH). In step 2, the reactive sulfenic acid at the catalytic cysteine residue reacts with GSH bound at the G-site and generates the mixed disulfide (DHAR-S-SG). Subsequently, the second GSH molecule binds to the H-site and may be de-protonated to GS-. Then, the GSH bound with the catalytic cysteine residue is removed by the nucleophilic attack of GS- at the H-site. As a result, a catalytic cysteine residue is reduced and one molecule of glutathione disulfide (GSSG) is released (step 3). Unlike most other GSTs, DHARs have an active-site cysteine in place of serine, and rather than stabilizing the thiolate anion of GSH (GS-), this change confers the capacity for reversible disulfide bond formation with GSH as part of the catalytic mechanism) [Ding 2020]
Natural substrates and products in Populus tomentosa: 2 glutathione + dehydroascorbate -> glutathione disulfide + ascorbate [Ding 2020]
Substrates and products in Populus tomentosa: 2 glutathione + dehydroascorbate -> glutathione disulfide + ascorbate [Tang 2013]; no substrates: 1-chloro-2,4-dinitrobenzene, 7-chloro-4-nitrobenzo-2-oxa-1,3-diazole, nitrobutyl chloride, 4-nitrophenyl acetate, 1,2-dichloro-4-nitrobenzene [Tang 2013]; while the reduction of dehydroascorbate (DHA) to ascorbate can occur chemically at significant rates, DHAR is able to accelerate the reaction, in both cases reduced glutathione (GSH) is used as the reductant [Ding 2020]
KM in Populus tomentosa: 0.07 mM for dehydroascorbate (pH not specified in the publication, temperature not specified in the publication) [Tang 2013]; 0.13 mM for dehydroascorbate (mutant D72A, pH not specified in the publication, temperature not specified in the publication) [Tang 2013]; 0.23 mM for dehydroascorbate (wild-type, pH not specified in the publication, temperature not specified in the publication) [Tang 2013]; 0.48 mM for dehydroascorbate (pH not specified in the publication, temperature not specified in the publication) [Tang 2013]; 0.7 mM for dehydroascorbate (mutant S73A, pH not specified in the publication, temperature not specified in the publication) [Tang 2013]; 0.97 mM for dehydroascorbate (mutant K8A, pH not specified in the publication, temperature not specified in the publication) [Tang 2013]; 1.71 mM for glutathione (mutant D72A, pH not specified in the publication, temperature not specified in the publication) [Tang 2013]; 2.28 mM for glutathione (wild-type, pH not specified in the publication, temperature not specified in the publication) [Tang 2013]; 2.47 mM for glutathione (pH not specified in the publication, temperature not specified in the publication) [Tang 2013]; 3.01 mM for glutathione (mutant K8A, pH not specified in the publication, temperature not specified in the publication) [Tang 2013]; 3.26 mM for glutathione (mutant S73A, pH not specified in the publication, temperature not specified in the publication) [Tang 2013]; 3.7-5 mM for glutathione (pH not specified in the publication, temperature not specified in the publication) [Tang 2013]; the chloroplastic DHAR of kiwifruit shows higher affinity for DHA than the cytosolic DHAR, while the affinity for GSH of the cytosolic isoform is higher than that of the chloroplastic isoform [Ding 2020]; 0.07 mM for dehydroascorbate (pH and temperature not specified in the publication, chloroplastic isozyme DHAR1) [Ding 2020]; 0.23 mM for dehydroascorbate (pH and temperature not specified in the publication, cytosolic isozyme DHAR2) [Ding 2020]; 0.48 mM for dehydroascorbate (pH and temperature not specified in the publication, cytosolic isozyme DHAR3) [Ding 2020]; 2.28 mM for glutathione (pH and temperature not specified in the publication, cytosolic isozyme DHAR2) [Ding 2020]; 2.47 mM for glutathione (pH and temperature not specified in the publication, cytosolic isozyme DHAR3) [Ding 2020]; 3.7-5 mM for glutathione (pH and temperature not specified in the publication, chloroplastic isozyme DHAR1) [Ding 2020]
kcat in Populus tomentosa: 570 s-1 for dehydroascorbate (mutant K8A, pH not specified in the publication, temperature not specified in the publication) [Tang 2013]; 745 s-1 for glutathione (mutant K8A, pH not specified in the publication, temperature not specified in the publication) [Tang 2013]; 3988 s-1 for dehydroascorbate (mutant S73A, pH not specified in the publication, temperature not specified in the publication) [Tang 2013]; 5737 s-1 for dehydroascorbate (mutant D72A, pH not specified in the publication, temperature not specified in the publication) [Tang 2013]; 6705 s-1 for glutathione (mutant S73A, pH not specified in the publication, temperature not specified in the publication) [Tang 2013]; 13130 s-1 for dehydroascorbate (pH not specified in the publication, temperature not specified in the publication) [Tang 2013]; 15960 s-1 for glutathione (mutant D72A, pH not specified in the publication, temperature not specified in the publication) [Tang 2013]; 17730 s-1 for dehydroascorbate (wild-type, pH not specified in the publication, temperature not specified in the publication) [Tang 2013]; 21150 s-1 for dehydroascorbate (pH not specified in the publication, temperature not specified in the publication) [Tang 2013]; 40850 s-1 for glutathione (pH not specified in the publication, temperature not specified in the publication) [Tang 2013]; 53880 s-1 for glutathione (wild-type, pH not specified in the publication, temperature not specified in the publication) [Tang 2013]; 99830 s-1 for glutathione (pH not specified in the publication, temperature not specified in the publication) [Tang 2013]; 0.0131 s-1 for dehydroascorbate (pH and temperature not specified in the publication, chloroplastic isozyme DHAR1) [Ding 2020]; 0.0177 s-1 for dehydroascorbate (pH and temperature not specified in the publication, cytosolic isozyme DHAR2) [Ding 2020]; 0.0211 s-1 for dehydroascorbate (pH and temperature not specified in the publication, cytosolic isozyme DHAR3) [Ding 2020]; 0.0409 s-1 for glutathione (pH and temperature not specified in the publication, cytosolic isozyme DHAR3) [Ding 2020]; 0.0539 s-1 for glutathione (pH and temperature not specified in the publication, cytosolic isozyme DHAR2) [Ding 2020]; 0.0998 s-1 for glutathione (pH and temperature not specified in the publication, chloroplastic isozyme DHAR1) [Ding 2020]
kcat/KM in Populus tomentosa: 247 mM-1 s-1 for glutathione (mutant K8A, pH not specified in the publication, temperature not specified in the publication) [Tang 2013]; 588 mM-1 s-1 for dehydroascorbate (mutant K8A, pH not specified in the publication, temperature not specified in the publication) [Tang 2013]; 2056 mM-1 s-1 for glutathione (mutant S73A, pH not specified in the publication, temperature not specified in the publication) [Tang 2013]; 5697 mM-1 s-1 for dehydroascorbate (mutant S73A, pH not specified in the publication, temperature not specified in the publication) [Tang 2013]; 7708 mM-1 s-1 for dehydroascorbate (wild-type, pH not specified in the publication, temperature not specified in the publication) [Tang 2013]; 9332 mM-1 s-1 for glutathione (mutant D72A, pH not specified in the publication, temperature not specified in the publication) [Tang 2013]; 16540 mM-1 s-1 for glutathione (pH not specified in the publication, temperature not specified in the publication) [Tang 2013]; 18760 mM-1 s-1 for dehydroascorbate (pH not specified in the publication, temperature not specified in the publication) [Tang 2013]; 23630 mM-1 s-1 for glutathione (wild-type, pH not specified in the publication, temperature not specified in the publication) [Tang 2013]; 26620 mM-1 s-1 for glutathione (pH not specified in the publication, temperature not specified in the publication) [Tang 2013]; 44050 mM-1 s-1 for dehydroascorbate (pH not specified in the publication, temperature not specified in the publication) [Tang 2013]; 44130 mM-1 s-1 for dehydroascorbate (mutant D72A, pH not specified in the publication, temperature not specified in the publication) [Tang 2013]; 0.0166 mM-1 s-1 for glutathione (pH and temperature not specified in the publication, cytosolic isozyme DHAR3) [Ding 2020]; 0.024 mM-1 s-1 for glutathione (pH and temperature not specified in the publication, cytosolic isozyme DHAR2) [Ding 2020]; 0.027 mM-1 s-1 for glutathione (pH and temperature not specified in the publication, chloroplastic isozyme DHAR1) [Ding 2020]; 0.077 mM-1 s-1 for dehydroascorbate (pH and temperature not specified in the publication, cytosolic isozyme DHAR2) [Ding 2020]; 0.187 mM-1 s-1 for dehydroascorbate (pH and temperature not specified in the publication, chloroplastic isozyme DHAR1) [Ding 2020]; 0.44 mM-1 s-1 for dehydroascorbate (pH and temperature not specified in the publication, cytosolic isozyme DHAR3) [Ding 2020]
Specific activity in Populus tomentosa: 53 µmol/min/mg (pH not specified in the publication, temperature not specified in the publication) [Tang 2013]
Function in Populus tomentosa: evolution (DHA reductase (DHAR) belongs to the glutathione S-transferase (GST) superfamily. Unlike most other GSTs, DHARs have an active-site cysteine in place of serine, and rather than stabilizing the thiolate anion of GSH (GS-), this change confers the capacity for reversible disulfide bond formation with GSH as part of the catalytic mechanism) [Ding 2020]; malfunction (site-directed mutagenesis of the catalytic cysteine abolishes DHAR activity) [Ding 2020]; metabolism (the ascorbate-glutathione pathway is recognized to be a key player in H2O2 metabolism, in which reduced glutathione (GSH) regenerates ascorbate by reducing dehydroascorbate (DHA), either chemically or via DHA reductase (DHAR). Importance of DHAR in coupling the ascorbate and glutathione pools with H2O2 metabolism, together with its functions in plant defense, growth, and development. The ascorbate-glutathione (or Foyer-Halliwell-Asada) pathway plays a central role in H2O2 detoxification in plants and operates in the cytosol, chloroplasts, mitochondria and peroxisomes. Although GSH oxidation is potentially mediated by some glutathione-transferases (GSTs) and peroxiredoxins (PRXs), DHAR is identified as being a key player in ensuring GSH oxidation during oxidative stress) [Ding 2020]; physiological function (pivotal function of dehydroascorbate reductase in glutathione homeostasis in plants. DHAR is important in maintaining the ascorbate pool and its redox state. Although some GSTs and peroxiredoxins may contribute to GSH oxidation, analysis of Arabidopsis dhar mutants has identified the key role of DHAR in coupling H2O2 to GSH oxidation. The enzyme has important roles in ascorbate regeneration and in responses to environmental stress. The enzyme is important in coupling the ascorbate and glutathione pools with H2O2 metabolism) [Ding 2020]
Localisation in Populus tomentosa: chloroplast [Tang 2013, Ding 2020]; cytosol [Tang 2013, Ding 2020]; isozymes can occur in chloroplast, mitochondrion, cytosol, and peroxisome. DHA generated in cellular compartments lacking DHAR may be transported to the cytosol for re-reduction through plasma membrane carriers [Ding 2020]
Variants in Populus tomentosa: D72A (reduction in catalytic efficincy. D72 is a glutathione-site residue) [Tang 2013]; K8A (severe reduction in catalytic efficincy. K8 is a glutathione-site residue) [Tang 2013]; S73A (reduction in catalytic efficincy. S73 is a glutathione-site residue) [Tang 2013]; site-directed mutagenesis of the catalytic cysteine abolishes DHAR activity [Ding 2020]
Subunits in Populus tomentosa: monomer (1 * 29100, calculated, about 2900, MALDI-TOF) [Tang 2013]; monomer (1 * 29700, calculated, about 2900, MALDI-TOF) [Tang 2013]; the enzyme consists of two domains. The N-terminal domain contains residues responsible for GSH binding (the G-site), which is structurally similar to, and has evolved from, the thioredoxin fold, whilst the C-terminal alpha-helical domain provides the majority of the binding site for the hydrophobic substrate (the H-site) [Ding 2020]
Molecular weight in Populus tomentosa: 29000-40000 Da (gel filtration) [Tang 2013]; 29100 Da (1 * 29100, calculated, about 2900, MALDI-TOF) [Tang 2013]; 29700 Da (1 * 29700, calculated, about 2900, MALDI-TOF) [Tang 2013]
pH optimum in Populus tomentosa: 7.5 [Tang 2013]; 8 [Tang 2013]
pH range in Populus tomentosa: 6.5-8.5 (more than 66% of maximum activity) [Tang 2013]; 6.5 (41% of maximum activity) [Tang 2013]; 8.5 (86% of maximum activity) [Tang 2013]
Temperature optimum in Populus tomentosa: 30-35 °C [Tang 2013]; 45 °C [Tang 2013]
Temperature range in Populus tomentosa: 15 °C (66% of maximum activity) [Tang 2013]; 55 °C (51% of maximum activity) [Tang 2013]
Crystal structure in Populus tomentosa: modeling of structure. Protein has a typical glutathione S-transferase structure containing a smaller thioredoxin-like N-terminal domain and a larger helical C-terminal domain [Tang 2013]
Cloning in Populus tomentosa: expression in Escherichia coli [Tang 2013]
Names used in Populus tomentosa: DHAR1 [Tang 2013, Ding 2020]; DHAR2 [Tang 2013, Ding 2020]; DHAR3 [Tang 2013, Ding 2020]; dehydroascorbate reductase [Ding 2020]; DHA reductase [Ding 2020]; DHAR [Ding 2020]

Protein in Arabidopsis thaliana: studied in [Yoshida 2006, Vadassery 2009, Yin 2010, Noshi 2016, Noshi 2017, Bodra 2017]; DHAR1 (Q9FWR4) [Zhang 2015]; DHAR3 (Q8LE52), DHAR2 (Q9FRL8), DHAR1 (Q9FWR4) (DHAR3 (Q8LE52): although five DHAR-like genes have been reported in Arabidopsis, three are annotated to encode functional proteins, namely DHAR1, DHAR2 , and DHAR3. DHAR4 appears to be a pseudogene. DHAR1 has also been described as DHAR5; DHAR2 (Q9FRL8): although five DHAR-like genes have been reported in Arabidopsis, three are annotated to encode functional proteins, namely DHAR1, DHAR2, and DHAR3. DHAR4 appears to be a pseudogene. DHAR1 has also been described as DHAR5; DHAR1 (Q9FWR4): although five DHAR-like genes have been reported in Arabidopsis, three are annotated to encode functional proteins, namely DHAR1, DHAR2, and DHAR3. DHAR4 appears to be a pseudogene. DHAR1 has also been described as DHAR5) [Ding 2020]; DHAR3 (Q8LE52), DHAR2 (Q9FRL8), DHAR1 (Q9FWR4) [Dell'Aglio 2020, Terai 2020, Rahantaniaina 2017]
Reaction and mechanism in Arabidopsis thaliana: 2 glutathione + dehydroascorbate = glutathione disulfide + ascorbate (the reaction of DHAR proceeds by a bi-uni-uni-uniping-pong enzymatic mechanism. In step 1, the DHA molecule is bound to the catalytic cysteine residue of the reduced form of DHAR (DHAR-S-) and is reduced to ascorbate. This reduction involves nucleophilic attack by the catalytic cysteine residue and the formation of cysteine sulfenic acid (sulfenylated DHAR, DHAR-SOH). In step 2, the reactive sulfenic acid at the catalytic cysteine residue reacts with GSH bound at the G-site and generates the mixed disulfide (DHAR-S-SG). Subsequently, the second GSH molecule binds to the H-site and may be de-protonated to GS-. Then, the GSH bound with the catalytic cysteine residue is removed by the nucleophilic attack of GS- at the H-site. As a result, a catalytic cysteine residue is reduced and one molecule of glutathione disulfide (GSSG) is released (step 3). Unlike most other GSTs, DHARs have an active-site cysteine in place of serine, and rather than stabilizing the thiolate anion of GSH (GS-), this change confers the capacity for reversible disulfide bond formation with GSH as part of the catalytic mechanism) [Ding 2020]
Natural substrates and products in Arabidopsis thaliana: glutathione + dehydroascorbate -> glutathione disulfide + ascorbate [Noshi 2016, Noshi 2017, Zhang 2015, Bodra 2017]; 2 glutathione + dehydroascorbate -> glutathione disulfide + ascorbate [Ding 2020, Dell'Aglio 2020, Terai 2020, Rahantaniaina 2017]
Substrates and products in Arabidopsis thaliana: glutathione + dehydroascorbate -> GSSG + ascorbate [Yoshida 2006]; while the reduction of dehydroascorbate (DHA) to ascorbate can occur chemically at significant rates, DHAR is able to accelerate the reaction, in both cases reduced glutathione (GSH) is used as the reductant [Ding 2020]; 2 glutathione + dehydroascorbate -> glutathione disulfide + ascorbate [Dell'Aglio 2020]
Activators (+) in Arabidopsis thaliana: 3-aminotriazole (3-AT, decreased catalase to very low levels while inducing ascorbate peroxidase (APX) and DHAR activities) [Rahantaniaina 2017]
KM in Arabidopsis thaliana: AtDHAR2 is the first DHAR reported to behave as an allosteric enzyme, and its kcat/K0.5 for DHA is substantially higher than for GSH, suggesting that it has a considerably higher substrate specificity for DHA [Ding 2020]; in Arabidopsis, the cytosolic DHAR1 exhibits higher affinity for DHA than the chloroplastic DHAR3, while their affinities for GSH are approximately the same [Ding 2020]
Function in Arabidopsis thaliana: physiological function (monodehydroascorbate reductase 2 and DHAR5 (At1g19570) mRNA levels are upregulated in Arabidopsis roots colonized by the beneficial endophyticfungus Piriformospora indica. Insertional inactivation of the two genes show that they are crucial for maintaining the interaction between Piriformospora indica and Arabidopsis in a mutualistic state, and under drought stress in particular) [Vadassery 2009]; a high ascorbate level is required for aluminium tolerance [Yin 2010]; metabolism (isoform DHAR3 contributes, at least to some extent, to ascorbate recycling) [Noshi 2016]; physiological function (isoform DHAR3 is required for high-light stress tolerance) [Noshi 2016]; physiological function (the enzyme plays a pivotal role in the modulation of cellular redox states under photooxidative stress) [Noshi 2017]; evolution (DHA reductase (DHAR) belongs to the glutathione S-transferase (GST) superfamily. Unlike most other GSTs, DHARs have an active-site cysteine in place of serine, and rather than stabilizing the thiolate anion of GSH (GS-), this change confers the capacity for reversible disulfide bond formation with GSH as part of the catalytic mechanism) [Ding 2020]; malfunction (site-directed mutagenesis of the catalytic cysteine abolishes DHAR activity) [Ding 2020]; malfunction (site-directed mutagenesis of the catalytic cysteine abolishes DHAR activity. In Arabidopsis, disruption of DHAR2 decreases the ascorbate redox state but not its pool size, and plants exhibit increased ozone sensitivity, and glutathione oxidation is inhibited in all three dhar single-mutants following photo-oxidative stress) [Ding 2020]; metabolism (the ascorbate-glutathione pathway is recognized to be a key player in H2O2 metabolism, in which reduced glutathione (GSH) regenerates ascorbate by reducing dehydroascorbate (DHA), either chemically or via DHA reductase (DHAR). Importance of DHAR in coupling the ascorbate and glutathione pools with H2O2 metabolism, together with its functions in plant defense, growth, and development. The ascorbate-glutathione (or Foyer-Halliwell-Asada) pathway plays a central role in H2O2 detoxification in plants and operates in the cytosol, chloroplasts, mitochondria and peroxisomes. Although GSH oxidation is potentially mediated by some glutathione-transferases (GSTs) and peroxiredoxins (PRXs), DHAR is identified as being a key player in ensuring GSH oxidation during oxidative stress. Cytosolic DHAR1 and chloroplastic DHAR3 contribute approximately equally and constitute almost all the leaf DHAR activity, while DHAR2 makes a minor contribution) [Ding 2020]
Function in Arabidopsis thaliana: metabolism (the ascorbate-glutathione pathway is recognized to be a key player in H2O2 metabolism, in which reduced glutathione (GSH) regenerates ascorbate by reducing dehydroascorbate (DHA), either chemically or via DHA reductase (DHAR). Importance of DHAR in coupling the ascorbate and glutathione pools with H2O2 metabolism, together with its functions in plant defense, growth, and development. The ascorbate-glutathione (or Foyer-Halliwell-Asada) pathway plays a central role in H2O2 detoxification in plants and operates in the cytosol, chloroplasts, mitochondria and peroxisomes. Although GSH oxidation is potentially mediated by some glutathione-transferases (GSTs) and peroxiredoxins (PRXs), DHAR is identified as being a key player in ensuring GSH oxidation during oxidative stress. Isozyme DHAR1 also appears to be capable of transmembrane ion conductance. Cytosolic DHAR1 and chloroplastic DHAR3 contribute approximately equally and constitute almost all the leaf DHAR activity, while DHAR2 makes a minor contribution) [Ding 2020]; three-dimensional structure analysis of isozyme AtDHAR2, DHARs have a monomeric state that is unlike most GSTs [Ding 2020]; physiological function (pivotal function of dehydroascorbate reductase in glutathione homeostasis in plants. DHAR is important in maintaining the ascorbate pool and its redox state. Although some GSTs and peroxiredoxins may contribute to GSH oxidation, analysis of Arabidopsis dhar mutants has identified the key role of DHAR in coupling H2O2 to GSH oxidation. The enzyme has important roles in ascorbate regeneration and in responses to environmental stress. The enzyme is important in coupling the ascorbate and glutathione pools with H2O2 metabolism) [Ding 2020]; malfunction a mutant lacking all three DHAR isozymes (DELTAdhar), with negligible DHAR activity, is shown to be equivalent to wild-type plants in terms of growth and development, as well as ascorbate levels. Analysis of the DELTAdhar mutant shows that DHARs are required to couple hydrogen peroxide metabolism to glutathione oxidation and that this is functionally important for downstream activation of the salicylic acid pathway. Thus, the role of DHARs in ascorbate recycling remains controversial. DHAR activity is dispensable for growth and ascorbate homeostasis under low light. When subjected to high-light stress, both the wild-type plants and DELTAdhar mutants accumulate ascorbate to high levels, but minor differences are observed after a prolonged stress. The lower ascorbate accumulation of DELTAdhar relative to the wild-type is associated with a slight overaccumulation of threonate, an ascorbate degradation. A blockage of ascorbate accumulation in response to high light is also observed when glutathione deficiency is induced pharmacologically by buthionine sulfoximine treatment, providing extra evidence that, in high-light conditions, glutathione acts as a substitute for ascorbate reduction [Dell'Aglio 2020]
Function in Arabidopsis thaliana: metabolism the enzyme is part of the ascorbate recycling pathways, overview [Dell'Aglio 2020]; physiological function DHARs are required to couple hydrogen peroxide metabolism to glutathione oxidation and that this is functionally important for downstream activation of the salicylic acid pathway. DHAR activity is dispensable for growth and ascorbate homeostasis under low light [Dell'Aglio 2020]; physiological function (the DHA reductases (DHARs) that catalyze the GSH-dependent DHA reduction allows plants to rapidly recycle ascorbate from DHA. Cooperation of DHARs and GSH is required for ascorbate accumulation under high-light stress in Arabidopsis thaliana) [Terai 2020]; malfunction (multiple loss of DHAR functions markedly decreases glutathione oxidation triggered by catalase deficiency. No evidence is obtained that either GRs or MDHARs are upregulated in plants lacking DHAR function. 3-Aminotriazole (3-AT) decreases catalase to very low levels while inducing ascorbate peroxidase (APX) and DHAR activities. These effects are accompanied by extensive leaf bleaching, and glutathione oxidation is evident as marked accumulation of GSSG. No difference is observed in bleaching or glutathione contents between the wild-type control and any of the mutants. Loss-of-function mutants for DHAR suggest that ascorbate regeneration is the major route leading to GSSG accumulation in response to intracellular H2O2. No effect on phenotype is observed in the absence of stress. When the different dhar mutant combinations are introduced into a catalase-deficient background (cat2), the combined presence of dhar1 and dhar2 decreased GSSG and total glutathione accumulation. When all 3 DHAR isozymes (DHAR1-3) are knocked out, cat2-triggered glutathione oxidation is almost completely inhibited. Similar effects are observed in dhar1/dhar2 and dhar1/dhar2/dhar3 mutants using 3-AT to inhibit catalase. The major contribution to both lesion formation and glutathione oxidation triggered by catalase deficiency appears to come from DHAR1 and DHAR2 with a minor but significant contribution from chloroplastic DHAR3) [Rahantaniaina 2017]; malfunction (multiple loss of DHAR functions markedly decreases glutathione oxidation triggered by catalase deficiency. No evidence is obtained that either GRs or MDHARs are upregulated in plants lacking DHAR function. 3-Aminotriazole (3-AT) decreases catalase to very low levels while inducing ascorbate peroxidase (APX) and DHAR activities. These effects are accompanied by extensive leaf bleaching, and glutathione oxidation is evident as marked accumulation of GSSG. No difference is observed in bleaching or glutathione contents between the wild-type control and any of the mutants. Loss-of-function mutants for DHAR suggest that ascorbate regeneration is the major route leading to GSSG accumulation in response to intracellular H2O2. No effect on phenotype is observed in the absence of stress. When the different dhar mutant combinations are introduced into a catalase-deficient background (cat2), the combined presence of dhar1 and dhar2 decreased GSSG and total glutathione accumulation. When all 3 DHAR isozymes (DHAR1-3) are knocked out, cat2-triggered glutathione oxidation is almost completely inhibited. Similar effects were observed in dhar1/dhar2 and dhar1/dhar2/dhar3 mutants using 3-AT to inhibit catalase. The major contribution to both lesion formation and glutathione oxidation triggered by catalase deficiency appears to come from DHAR1 and DHAR2 with a minor but significant contribution from chloroplastic DHAR3) [Rahantaniaina 2017]
Function in Arabidopsis thaliana: metabolism (glutathione is a pivotal molecule in oxidative stress, during which it is potentially oxidized by several pathways linked to H2O2 detoxification. Response and functional importance of 3 potential routes for glutathione oxidation pathways mediated by glutathione S-transferases (GST), glutaredoxin-dependent peroxiredoxins (PRXII), and dehydroascorbate reductases (DHAR) in Arabidopsis during oxidative stress, overview. Interplay between different DHARs appears to be necessary to couple ascorbate and glutathione pools and to allow glutathione-related signaling during enhanced H2O2 metabolism) [Rahantaniaina 2017]
Localisation in Arabidopsis thaliana: cytosol [Yoshida 2006, Ding 2020, Dell'Aglio 2020, Terai 2020, Rahantaniaina 2017]; chloroplast [Noshi 2016, Zhang 2015, Dell'Aglio 2020, Terai 2020, Rahantaniaina 2017]; cytoplasm [Zhang 2015]; chloroplast (AtDHAR3 contains an N-terminal extension and is chloroplastic, with no evidence for mitochondrial localization) [Ding 2020]; isozyme AtDHAR1 contains no clear targeting signal sequence [Ding 2020]; isozyme AtDHAR2 contains no clear targeting signal sequence [Ding 2020]; peroxisome [Ding 2020, Dell'Aglio 2020, Terai 2020]; mitochondrion [Dell'Aglio 2020, Rahantaniaina 2017]
Source tissue in Arabidopsis thaliana: plant [Yoshida 2006]; root (DHAR5 mRNA levels are upregulated in Arabidopsis roots and shoots colonized by the beneficial endophyticfungus Piriformospora indica) [Vadassery 2009]; shoot (DHAR5 mRNA levels are upregulated in Arabidopsis roots and shoots colonized by the beneficial endophyticfungus Piriformospora indica) [Vadassery 2009]; leaf [Noshi 2016, Noshi 2017, Zhang 2015, Terai 2020, Rahantaniaina 2017]; root [Zhang 2015]; stem [Zhang 2015]; leaf (cytosolic DHAR1 and chloroplastic DHAR3 contribute approximately equally and constitute almost all the leaf DHAR activity, while DHAR2 makes a minor contribution) [Ding 2020]
Variants in Arabidopsis thaliana: mutant dhar or T-DNA tag line SALK_026089, the expression level of dhar is only one-quarter that in the wild-type, the mutant completely lacks DHAR activity and is highly ozone sensitive [Yoshida 2006]; overexpression in transgenic Nicotiana tabacum plants, the Arabidopsis enzyme confers resistance to aluminium induced oxidative damage and growth inhibition. Transgenic Nicotiana tabacum plants overexpressing the Arabidosis thaliana DHAR show lower hydrogen peroxide content, less lipid peroxidation and lower level of oxidative DNA damage than wild-type SR-1 plants, overview [Yin 2010]; site-directed mutagenesis of the catalytic cysteine abolishes DHAR activity [Ding 2020]; site-directed mutagenesis of the catalytic cysteine abolishes DHAR activity. Transgenic Arabidopsis thaliana overexpressing AtDHAR1 maintain higher levels of ascorbate and chlorophyll with reduced levels of membrane damage compared to control plants following exposure to high light, high temperature, or following MV treatment [Ding 2020]; site-directed mutagenesis of the catalytic cysteine abolishes DHAR activity. Transgenic expression of AtDHAR2 in tobacco maintains a higher ascorbate level and its oxidation status compared to wild-type plants, resulting in enhanced tolerance to various stresses including ozone, drought, salt, polyethylene glycol (PEG), and aluminium. In Arabidopsis, disruption of DHAR2 decreases the ascorbate redox state but not its pool size, and plants exhibit increased ozone sensitivity, and glutathione oxidation is inhibited in all three dhar single-mutants following photo-oxidative stress [Ding 2020]; generation of a mutant lacking all three DHAR isozymes (DELTAdhar), the mutant has negligible DHAR activity, but it is shown to be equivalent to wild-type plants in terms of growth and development, as well as ascorbate levels [Dell'Aglio 2020]; generation of DELTAdhar Arabidopsis plants as well as a quadruple mutant line combining DELTAdhar with an additional vtc2 mutation that causes ascorbate deficiency. Measurements of ascorbate in these mutants under low- or high-light conditions indicate that DHARs have a nonnegligible impact on full ascorbate accumulation under high light, but that they are dispensable when ascorbate concentrations are low to moderate. Because GSH itself can reduce DHA nonenzymatically, the pad2 mutant is used that contains about 30% of the wild-type GSH level. The pad2 mutant accumulates ascorbate at a wild-type level under high light, but when the pad2 mutation is combined with DELTAdhar, there is near-complete inhibition of high-light-dependent ascorbate accumulation. The lack of ascorbate accumulation is consistent with a marked increase in the ascorbate degradation product threonate. These findings indicate that ascorbate recycling capacity is limited in DELTAdhar pad2 plants, and that both DHAR activity and GSH content set a threshold for high-light-induced ascorbate accumulation. Each gene knockout is confirmed by reverse transcription PCR. The measurement of DHAR activity reveals that DHAR1 and DHAR3 are the major isoforms, and that the triple DELTAdhar mutant has negligible DHAR activity. DHAR loss-of-function does not affect MDAR activity [Terai 2020]
Variants in Arabidopsis thaliana: construction of a complete set of single, double and triple mutants carrying T-DNAs in isozymes DHAR1, DHAR2, and DHAR3 [Rahantaniaina 2017]; construction of a complete set of single, double and triple mutants carrying T-DNAs in isozymes DHAR1, DHAR2, and DHAR3. No effect on phenotype is observed in the absence of stress. When the different dhar mutant combinations are introduced into a catalase-deficient background (cat2), the combined presence of dhar1 and dhar2 decreased GSSG and total glutathione accumulation. When all 3 DHARs are knocked out, cat2-triggered glutathione oxidation is almost completely inhibited [Rahantaniaina 2017]
Subunits in Arabidopsis thaliana: monomer (DHARs have a monomeric state that is unlike most GSTs. The enzyme consists of two domains. The N-terminal domain contains residues responsible for GSH binding (the G-site), which is structurally similar to, and has evolved from, the thioredoxin fold, whilst the C-terminal alpha-helical domain provides the majority of the binding site for the hydrophobic substrate (the H-site)) [Ding 2020]; the enzyme consists of two domains. The N-terminal domain contains residues responsible for GSH binding (the G-site), which is structurally similar to, and has evolved from, the thioredoxin fold, whilst the C-terminal alpha-helical domain provides the majority of the binding site for the hydrophobic substrate (the H-site) [Ding 2020]

References:
[Yoshida 2006] Yoshida, S.; Tamaoki, M.; Shikano, T.; Nakajima, N.; Ogawa, D.; Ioki, M.; Aono, M.; Kubo, A.; Kamada, H.; Inoue, Y.; Saji, H. Cytosolic dehydroascorbate reductase is important for ozone tolerance in Arabidopsis thaliana (2006), Plant Cell Physiol., 47, 304-308.
[Vadassery 2009] Vadassery, J.; Tripathi, S.; Prasad, R.; Varma, A.; Oelmueller, R. Monodehydroascorbate reductase 2 and dehydroascorbate reductase 5 are crucial for a mutualistic interaction between Piriformospora indica and Arabidopsis (2009), J. Plant Physiol., 166, 1263-1274.
[Yin 2010] Yin, L.; Wang, S.; Eltayeb, A.E.; Uddin, M.I.; Yamamoto, Y.; Tsuji, W.; Takeuchi, Y.; Tanaka, K. Overexpression of dehydroascorbate reductase, but not monodehydroascorbate reductase, confers tolerance to aluminum stress in transgenic tobacco (2010), Planta, 231, 609-621.
[Tang 2013] Tang, Z.X.; Yang, H.L. Functional divergence and catalytic properties of dehydroascorbate reductase family proteins from Populus tomentosa (2013), Mol. Biol. Rep., 40, 5105-5114.
[Noshi 2016] Noshi, M.; Hatanaka, R.; Tanabe, N.; Terai, Y.; Maruta, T.; Shigeoka, S. Redox regulation of ascorbate and glutathione by a chloroplastic dehydroascorbate reductase is required for high-light stress tolerance in Arabidopsis (2016), Biosci. Biotechnol. Biochem., 80, 870-877 .
[Noshi 2017] Noshi, M.; Yamada, H.; Hatanaka, R.; Tanabe, N.; Tamoi, M.; Shigeoka, S. Arabidopsis dehydroascorbate reductase 1 and 2 modulate redox states of ascorbate-glutathione cycle in the cytosol in response to photooxidative stress (2017), Biosci. Biotechnol. Biochem., 81, 523-533 .
[Zhang 2015] Zhang, Y.J.; Wang, W.; Yang, H.L.; Li, Y.; Kang, X.Y.; Wang, X.R.; Yang, Z.L. Molecular Properties and functional divergence of the dehydroascorbate reductase gene family in lower and higher plants (2015), PLoS ONE, 10, e0145038 .
[Bodra 2017] Bodra, N.; Young, D.; Astolfi Rosado, L.; Pallo, A.; Wahni, K.; De Proft, F.; Huang, J.; Van Breusegem, F.; Messens, J. Arabidopsis thaliana dehydroascorbate reductase 2 Conformational flexibility during catalysis (2017), Sci. Rep., 7, 42494 .
[Ding 2020] Ding, H.; Wang, B.; Han, Y.; Li, S. The pivotal function of dehydroascorbate reductase in glutathione homeostasis in plants (2020), J. Exp. Bot., 71, 3405-3416 .
[Dell'Aglio 2020] Dell'Aglio, L.; Mhamdi, A. What are the roles for dehydroascorbate reductases and glutathione in sustaining ascorbate accumulation? (2020), Plant Physiol., 183, 11-12 .
[Terai 2020] Terai, Y.; Ueno, H.; Ogawa, T.; Sawa, Y.; Miyagi, A.; Kawai-Yamada, M.; Ishikawa, T.; Maruta, T. Dehydroascorbate reductases and glutathione set a threshold for high-light-induced ascorbate accumulation (2020), Plant Physiol., 183, 112-122 .
[Rahantaniaina 2017] Rahantaniaina, M.S.; Li, S.; Chatel-Innocenti, G.; Tuzet, A.; Mhamdi, A.; Vanacker, H.; Noctor, G. Glutathione oxidation in response to intracellular H2O2 key but overlapping roles for dehydroascorbate reductases (2017), Plant Signal. Behav., 12, e1356531 .